a 13-methyl-3-oxotetradecanoyl-[acp] (cpd48419) in ModelSEED biochemistry

formula C29H52N3O10PR2S, charge 0; SMILES *[NH2+][C@@H](COP(=O)([O-])OCC(C)(C)[C@@H](O)C(=O)NCCC(=O)NCCSC(=O)CC(=O)CCCCCCCCCC(C)C)C(*)=O

Synonyms: a 13-methyl-3-oxotetradecanoyl-[acyl-carrier protein]

MetaCyc 13-Methyl-3-Oxotetradecanoyl-ACPs

Formed in:
- Malonyl-acyl-carrierprotein- + an 11-methyldodecanoyl-[acp] <=> CO2 + ACP + a 13-methyl-3-oxotetradecanoyl-[acp] (rxn57510)
- NADP + a (3R)-3-hydroxy-13-methyltetradecanoyl-[acp] <=> NADPH + H+ + a 13-methyl-3-oxotetradecanoyl-[acp] (rxn57785)